Scheme of the isoprenoid biosynthetic pathway with a focus on the biosynthesis of paclitaxel and artemisinin
Discovery and resupply of pharmacologically active plant-derived natural products: A review. Atanas G. Atanasov, et al. Biotechnol Adv. 2015 Dec;33(8):1582-1614. PMC4748402, F4

Scheme of the isoprenoid biosynthetic pathway with a focus on the biosynthesis of paclitaxel and artemisinin. Dotted arrows indicate multiple enzymatic steps. The content of the scheme is adapted from: (; ; ).
